4-hydroxybenzoate biosynthesis II (bacteria)

Organisms with evidence: Methanocaldococcus jannaschii, Escherichia coli str. K-12 substr. MG1655, Marinomonas mediterranea MMB-1, Hormoscilla spongeliae SP12, Synechocystis sp. PCC 6803, Mycobacterium tuberculosis variant bovis, Pseudoalteromonas luteoviolacea 2ta16, Mycobacterium tuberculosis H37Rv
Source: MetaCyc

Identifier: PWY-5755
Synonyms: p-hydroxybenzoate biosynthesis II
Pathway class: 4-Hydroxybenzoate Biosynthesis
Part of: superpathway of ubiquinol-8 biosynthesis (early decarboxylation)
Linked pathways: 4-hydroxybenzoate -> ubiquinol-8 biosynthesis (early decarboxylation)
Expected taxonomic range: Archaea; Bacteria

Reactions in order:
1. chorismate => 4-hydroxybenzoate + pyruvate (EC 4.1.3.40; CHORPYRLY-RXN)
   enzyme: chorismate lyase [Methanocaldococcus jannaschii], encoded by MJ0807
   enzyme: chorismate lyase, gene not recorded
   enzyme: chorismate lyase [Escherichia coli], encoded by ubiC (b4039); inhibited by 3-(carboxymethylaminomethyl)-4-hydroxybenzoate (competitive), 4-hydroxybenzaldehyde (competitive), vanillate (competitive), 4-hydroxybenzoate (competitive); located in cytosol
   enzyme: chorismate lyase [Marinomonas mediterranea MMB-1], encoded by bmp6 (F2K0Z1)
   enzyme: chorismate lyase [Hormoscilla spongeliae SP12], encoded by bmp6 (A0A1S6M1P0)
   enzyme: chorismate lyase [Synechocystis sp. PCC 6803], encoded by sll1797 (P73322)
   enzyme: chorismate lyase [Mycobacterium bovis], encoded by Mb2973c (BQ2027_MB2973C)
   enzyme: chorismate lyase [Pseudoalteromonas luteoviolacea 2ta16], encoded by bmp6 (V4HSG8)
   enzyme: chorismate lyase [Mycobacterium tuberculosis], encoded by Rv2949c

Genes (6): MJ0807, ubiC, bmp6, sll1797, Mb2973c, Rv2949c
